ZNF382 (zinc finger protein 382)
Homo sapiens, CollecTRI

Content: signed transcription factor to target gene interactions collected from curated and text-mined resources

Repressed targets (11):
- CDK6 (cyclin dependent kinase 6): ExTRI, TRRUST; PMID 20682794
- CXCL14 (C-X-C motif chemokine ligand 14): ExTRI (sign from the factor's usual mode); PMID 9990043
- HMGA2 (high mobility group AT-hook 2): TRRUST; PMID 20682794
- ID1 (inhibitor of DNA binding 1): TRRUST; PMID 20682794
- IKBKE (inhibitor of nuclear factor kappa B kinase subunit epsilon): TRRUST; PMID 20682794
- JUN (Jun proto-oncogene, AP-1 transcription factor subunit): TRRUST; PMID 20682794
- MITF (melanocyte inducing transcription factor): TRRUST; PMID 20682794
- MYC (MYC proto-oncogene, bHLH transcription factor): TRRUST; PMID 20682794
- NFKB1 (nuclear factor kappa B subunit 1): TRRUST; PMID 20682794
- STAT3 (signal transducer and activator of transcription 3): TRRUST; PMID 20682794
- STAT5B (signal transducer and activator of transcription 5B): TRRUST; PMID 20682794
